Transcription factor: NR3C1 (nuclear receptor subfamily 3 group C member 1)
Organism: Homo sapiens
Source: HTRIdb
Content: experimentally verified transcription factor binding to human genes, grouped by technique and paper

Chromatin Immunoprecipitation, PMID 17180578 (1):
- GZMA (granzyme A)

Chromatin Immunoprecipitation, PMID 18199540 (1):
VEGFD

Electrophoretic Mobility Shift Assay, PMID 10212217 (1):
SCNN1A

Electrophoretic Mobility Shift Assay, PMID 12511605 (1):
NR1I3

Electrophoretic Mobility Shift Assay, PMID 14684580 (1):
NR3C1

Electrophoretic Mobility Shift Assay, PMID 15149733 (2):
- RLN1 (relaxin 1)
- RLN2 (relaxin 2)

Electrophoretic Mobility Shift Assay, PMID 17901074 (1):
PLA2G4A

Electrophoretic Mobility Shift Assay, PMID 18682532 (1):
DUSP1

Electrophoretic Mobility Shift Assay, PMID 9303434 (1):
BGLAP

Electrophoretic Mobility Shift Assay, PMID 9694812 (1):
ATP1B1
